Sirt1 (sirtuin 1)
Mus musculus, TRRUST v2

Content: regulatory links found by sentence-based text mining and checked by hand

Activated targets (6):
- Abcb1a (ATP-binding cassette, sub-family B member 1A): PMID 20713551
- Hcrtr2 (hypocretin (orexin) receptor 2): PMID 24011076
- Rictor (RPTOR independent companion of MTOR, complex 2): PMID 21965330
- Sirt6 (sirtuin 6): PMID 20816089
- Srebf1 (sterol regulatory element binding transcription factor 1): PMID 22984430
- Timp1 (tissue inhibitor of metalloproteinase 1): PMID 25270204

Repressed targets (10):
- Bclaf1 (BCL2-associated transcription factor 1): PMID 21454709
- Il6 (interleukin 6): PMID 23262029
- Mmp13 (matrix metallopeptidase 13): PMID 25270204, 25631045
- Mmp9 (matrix metallopeptidase 9): PMID 19376817, 20812964, 23161884
- Nox1 (NADPH oxidase 1): PMID 21118843
- Parp1 (poly (ADP-ribose) polymerase family, member 1): PMID 19470756
- Pparg (peroxisome proliferator activated receptor gamma): PMID 15175761
- Rela (Rela proto-oncogene, NFKB subunit): PMID 25270204
- Scnn1a (sodium channel, nonvoltage-gated 1 alpha): PMID 19491102
- Ucp2 (uncoupling protein 2 (mitochondrial, proton carrier)): PMID 18005249

Targets reported both ways (2):
- Trp53 (transformation related protein 53): PMID 23661372, 15632193
- Nr0b2 (nuclear receptor subfamily 0, group B, member 2): PMID 21081708

Targets, direction not stated (8):
- Bcl2l1 (BCL2-like 1): PMID 24675460
- Crp (C-reactive protein, pentraxin-related): PMID 21176092
- Dkk1 (dickkopf WNT signaling pathway inhibitor 1): PMID 19351856
- Hes1 (hes family bHLH transcription factor 1): PMID 21169561
- Nr1i2 (nuclear receptor subfamily 1, group I, member 2): PMID 21933665
- Retn (resistin): PMID 22493735
- Shc1 (src homology 2 domain-containing transforming protein C1): PMID 21778425
- Smad3 (SMAD family member 3): PMID 24356887
